EC 2.4.1, Hexosyltransferases (SABIO-RK enzyme)
Class: Transferases > Glycosyltransferases > Hexosyltransferases

Reactions measured:
- GDPmannose + n Mannan <-> GDP + n+1 Mannan
- GDPmannose + 1,4-beta-D-Mannan <-> GDP + 1,4-beta-D-Mannan
- UDP-N-acetyl-D-glucosamine + Lipopolysaccharide <-> UDP + N-Acetyl-D-glucosaminyllipopolysaccharide
- UDPgalactose + Glucosylceramide <-> UDP + beta-D-Galactosyl-1,4-beta-D-glucosylceramide
- UDPgalactose + Galactosylceramide <-> UDP + Digalactosylceramide
- GDPmannose + N,N'-Diacetylchitobiosyldiphosphodolichol <-> GDP + alpha-D-Mannosylchitobiosyldiphosphodolichol
- UDPglucose + 3-D-Glucosyl-1,2-diacylglycerol <-> UDP + Diglucosyl-diacylglycerol
- UDPgalactose + 1,2-Diacyl-3-beta-D-galactosyl-sn-glycerol <-> UDP + Digalactosyl-diacylglycerol
- GDPmannose + alpha-D-Mannosyl-beta-D-mannosyl-diacetylchitobiosyldiphosphodolichol <-> GDP
- Dolichyl phosphate D-mannose <-> Dolichyl phosphate
- Dolichyl beta-D-glucosyl phosphate + (alpha-D-Mannosyl)8-beta-D-mannosyl-diacetylchitobiosyldiphosphodolichol <-> Dolichyl phosphate
- Cyanidin 3-O-glucoside <-> Cyanin
- Cyanidin 3-O-(6-O-p-coumaroyl)glucoside <-> Cyanidin 3-O-(6-O-p-coumaroyl)glucoside-5-O-glucoside
- Phosphate + beta-D-Glucosyl-1,4-N-acetyl-D-glucosamine <-> N-Acetyl-D-glucosamine + D-Glucose 1-phosphate
- Phosphate + Chitobiose <-> N-Acetyl-D-glucosamine + N-Acetyl-D-glucosamine 1-phosphate
- Lipopolysaccharide + GDPcolitose <-> GDP + Colitosyllipopolysaccharide
- UDP-N-acetylgalactosamine + N-Acetylglucosamine-beta-benzyl <-> UDP + N-Acetylgalactosamine-beta(1-3)-N-acetylglucosamine-O-benzyl
- GDP-L-fucose + Glycoprotein <-> GDP + Glycoprotein L-fucose
- GDP-L-fucose + N-Acetyllactosamine <-> GDP + L-Fucosyl-beta-D-galactosyl-1,4-N-acetyl-D-glucosamine
- UDP-D-galactose + N-Acetyl-D-glucosaminyl-1,3-beta-D-galactosyl-1,4-D-glucosylceramide <-> UDP + beta-D-Galactosyl-1,4-N-acetyl-beta-D-glucosaminyl-1,3-beta-D-galactosyl-1,4-beta-D-glucosylceramide
- GDP-L-fucose + alpha-2,3-Sialyl-lacto-N-neotetraose <-> GDP + NeuAc-alpha-2,3-Gal-beta1-4(Fuc-alpha1-3)-GlcNAc-beta1-3-Gal-beta1-4-Glc
- GDP-L-fucose + N-Acetyllactosamine <-> GDP + 1,4-beta-D-Galactosyl-(alpha-1,3-L-fucosyl)-N-acetyl-D-glucosamine
- GDP-L-fucose + 3'-Sialyl-N-acetyllactosamine <-> GDP + 3'-Sialyl-1,4-beta-D-galactosyl-(alpha-1,3-L-fucosyl)-N-acetyl-D-glucosamine
- GDP-L-fucose + neutral biantennary N-glycan <-> GDP + alpha-1,3-fucosylated neutral biantennary N-glycan
- GDP-L-fucose + 3'-bisialyl biantennary N-glycan <-> GDP + alpha-1,3-fucosylated 3'-bisialyl biantennary N-glycan
- L-Malate + UDP-N-acetyl-D-glucosamine <-> UDP + N-Acetyl-alpha-D-glucosaminyl L-malate
- Lactose + GDP-L-fucose <-> GDP + 2'-Fucosyllactose
- UDPglucose + Dioleoylglycerol <-> UDP + 3-O-beta-D-Glucopyranosyl-sn-1,2-dioleoylglycerol
- Dioleoylglycerol + UDP-galactose <-> UDP + 3-O-beta-D-Galactopyranosyl-sn-1,2-dioleoylglycerol
- UDP-galactose + 3-O-beta-D-Glucopyranosyl-sn-1,2-dioleoylglycerol <-> UDP + 3-O-beta-(D-Galactopyranosyl-beta(1->6)-D-glucopyranosyl)-sn-1,2-dioleoylglycerol
- UDPglucose + 3-O-beta-D-Glucopyranosyl-sn-1,2-dioleoylglycerol <-> UDP + 3-O-beta-(D-Glucopyranosyl-beta(1->6)-D-glucopyranosyl)-sn-1,2-dioleoylglycerol
- UDPglucose + Maclurin <-> UDP + Maclurin 3-C-beta-D-glucoside
- UDPglucose + Norathyriol <-> UDP + Mangiferin
- UDPglucose + Caffeate <-> UDP + Caffeoyl glucoside
- UDPglucose + Carvacrol <-> UDP + Carvacryl glucoside
- UDPglucose + Geranyl glucoside <-> UDP + Geranyl diglucoside
- GDP-fucose + Gal-beta1-3-GalNAc-alpha-O-p-nitrophenol <-> GDP + Fuc-alpha1-2-Gal-beta1-3-GalNAc-alpha-O-p-nitrophenol
- H2O + UDPglucose <-> UDP + Glucose
- UDPglucose + Genistein <-> UDP + Genistein 8-C-glucoside
- UDPglucose + Daidzein <-> UDP + Puerarin
- UDPglucose + Stevioside <-> UDP + Rebaudioside A
- UDPglucose + Steviolbioside <-> UDP + Rebaudioside B
- UDPglucose + Steviol <-> UDP + Steviolmonoside
- UDPglucose + Steviol <-> UDP + 19-O-beta-Glucopyranosyl-steviol
- UDPglucose + Steviolmonoside <-> UDP + Rubusoside
- UDPglucose + Steviolbioside <-> UDP + Stevioside
- UDPglucose + Rebaudioside E <-> UDP + Rebaudioside D
- UDPglucose + Rubusoside <-> Unknown + UDP
- UDPglucose + Rebaudioside D <-> UDP + Rebaudioside M
- UDPglucose + Rebaudioside A <-> UDP + Rebaudioside I
- 3,4-Dichloroaniline + UDPglucose <-> UDP + N-beta-D-Glucopyranosyl-3,4-dichloroaniline
- UDP-D-glucose + Curcumin <-> UDP + Curcumin 4'-O-beta-D-glucoside
- UDP-D-glucose + 4-Hydroxy-3-methoxy-benzaldehyde <-> UDP + Vanillin beta-D-glucoside
- UDP-D-glucose + trans-Resveratrol <-> UDP + Resveratroloside
- UDP-D-glucose + Etoposide <-> UDP + Etoposide beta-D-glucoside
- UDP-D-glucose + Kaempferol <-> UDP + Kaempferol 3-O-glucoside
- UDP-D-glucose + Quercetin <-> UDP + Quercetin 3-O-glucoside
- UDP-D-glucose + Pelargonidin <-> UDP + Pelargonidin 3-O-glucoside
- UDP-D-glucose + Cyanidin <-> UDP + Cyanidin 3-O-glucoside
- UDP-D-glucose + Genistein <-> UDP + Genistein 7-O-beta-D-glucoside
- UDP-D-glucose + Daidzein <-> UDP + Daidzin
- UDP-D-glucose + Biochanin A <-> UDP + Biochanin A-beta-D-glucoside
- UDP-D-glucose + Apigenin <-> UDP + 7-O-beta-D-Glucosyl-5,7,4'-trihydroxyflavone
- UDP-D-glucose + Formononetin <-> UDP + Formononetin glucoside
- Salicylate + UDPglucose <-> UDP + Glucosyl salicylate